CelR regulon
Streptococcus suis 05ZYH33, RegPrecise 3

Biological process: Cellobiose utilization
Effector: CelB, cellobiose-specific PTS component EIIB; HPr, phosphocarrier protein
Regulator family: BglG
Regulator locus tag: SSU05_2076
Regulog: CelR - Streptococcaceae
Regulator type: Transcription factor
Regulation mode: repressor
Size: 9 genes in 2 operons
Method: comparative genomics reconstruction; positions are relative to the first gene's start codon

Regulated operons:
- celF-bglA-celO. Site: TTTCCGTTGTGATACGGAAA at -270 (score 6). Genes: celF (SSU05_2079): Alpha-galactosidase/6-phospho-beta- glucosidase; bglA (SSU05_2078): 6-phospho-beta-glucosidase (EC 3.2.1.86); celO (SSU05_2077): Predicted outer surface protein.
- celR-celB2-celA2-celA2-PF11687-celD2. Site: TTTCATTAATGATGCGGAAA at -100 (score 5.7). Genes: celR (SSU05_2076): Cellobiose utilization transcriptional regulator CelR, BglG family; celB2 (SSU05_2075): Cellobiose-specific PTS, component EIIB; celA2 (SSU05_2074): Cellobiose-specific PTS, component EIIA; celA2 (SSU05_2073): Cellobiose-specific PTS, component EIIA; PF11687 (SSU05_2072): Hypothetical membrane protein, PF11687 family; celD2 (SSU05_2071): Cellobiose-specific PTS, component EIIC.
